An enzyme

Reaction:
  ATP + benzoate + CoA = AMP + diphosphate + benzoyl-CoA

Reactions in KEGG:
  ATP + Benzoate + CoA <=> AMP + Diphosphate + Benzoyl-CoA (R01422)

Substrates:
  ATP; benzoate; CoA

Products:
  AMP; diphosphate; benzoyl-CoA

Pathways:
  Benzoate degradation (map00362)
  Aminobenzoate degradation (map00627)
  Metabolic pathways (map01100)
  Microbial metabolism in diverse environments (map01120)

The enzyme described above: benzoate---CoA ligase
EC 6.2.1.25
Class: Ligases > Forming carbon-sulfur bonds > Acid-thiol ligases
Systematic name: benzoate:CoA ligase (AMP-forming)
Also called: benzoate---coenzyme A ligase; benzoyl-coenzyme A synthetase; benzoyl CoA synthetase (AMP forming)

Comment:
  Also acts on 2-, 3- and 4-fluorobenzoate, but only very slowly on the corresponding chlorobenzoates.

Orthologs:
  benzoate---CoA ligase (BZO1, K23108): Arabidopsis BZO1
  4-hydroxybenzoate-CoA ligase (hbaA, K04105)
  benzoate-CoA ligase (badA, K04110)

History:
  EC 6.2.1.25 created 1989

References:
  Hutber GN and Ribbons DW. Involvement of coenzyme-A esters in the metabolism of benzoate and cyclohexanecarboxylate by Rhodopseudomonas palustris. J Gen Microbiol 129:2413-2420 (1983)
  Schennen U et al. Anaerobic degradation of 2-fluorobenzoate by benzoate-degrading, denitrifying bacteria. J Bacteriol 161:321-5 (1985) PMID:2857161
